Role of the PfRh5/PfRipr/CyRPA Complex during Invasion of Erythrocytes

Organism: Plasmodium falciparum 3D7
Source: Malaria Parasite Metabolic Pathways (MPMP)

Category: Cell-Cell Interactions > Invasion

Roles in the map and the genes that fill them:
- AMA1: PF3D7_1133400 (apical membrane antigen 1)
- CyRPA: PF3D7_0423800 (RH5-Ripr membrane anchoring protein cysteine-rich protective antigen)
- Rh5: PF3D7_0424100 (reticulocyte binding protein homologue 5)
- RIPR: PF3D7_0323400 (Rh5 interacting protein)
- RON4: PF3D7_1116000 (rhoptry neck protein 4)
